Organism: Homo sapiens

Regulation collected from pathway and interaction resources:
SOX10 (Transcription factor SOX-10) activates [this gene product] [HPRD, SPIKE; PMID 16582099, 16311519]
WWP2 (NEDD4-like E3 ubiquitin-protein ligase WWP2) inhibits [this gene product] [Lit-BM-17, SIGNOR; PMID 19651900]
Signalling regulators without a cited paper, each activates [this gene product]: NFATC1, NFATC2, NFATC3, STAT6, TP63 [Wang]
SOX10 (Transcription factor SOX-10) induces transcription of [this gene product] [ExTRI, GEREDB, TFe, DoRothEA confidence A; PMID 12538520, 19922439, 22492709]
CEBPB (CCAAT/enhancer-binding protein beta) represses transcription of [this gene product] [ExTRI, NTNU.Curated; PMID 18396140]
EWSR1 (RNA-binding protein EWS) induces transcription of [this gene product] [TRRUST; PMID 22327514]
FOXP3 (Forkhead box protein P3) regulates transcription of [this gene product] [HTRIdb; PMID 20554955]
GFI1 (Zinc finger protein Gfi-1) represses transcription of [this gene product] [SIGNOR; PMID 16923394]
GLI1 (Transcription activator GLI1) represses transcription of [this gene product] [TFactS, TRRUST, DoRothEA confidence A; PMID 18924150]
NAB2 (NGFI-A-binding protein 2) represses transcription of [this gene product] [SIGNOR; PMID 20506119]
SCD5 (Stearoyl-CoA desaturase 5) regulates transcription of [this gene product] [TRRUST; PMID 22510410]
SMAD3 (SMAD family member 3) induces transcription of [this gene product] [ExTRI, NTNU.Curated; PMID 21514423]
SPI1 (Transcription factor PU.1) induces transcription of [this gene product] [KEGG, PAZAR, SIGNOR, DoRothEA confidence A; PMID 16923394]
Transcription factors without a cited paper, each regulates transcription of [this gene product]: ELK1 [KEGG, ReMap, DoRothEA confidence B]; ETS1 [KEGG, PAZAR, DoRothEA confidence A]
Transcription factors without a cited paper, each induces transcription of [this gene product]: SRF [ENCODE-distal, ENCODE-proximal, HOCOMOCO, JASPAR, KEGG, KEGG-MEDICUS, ReMap, DoRothEA confidence B]
hsa-miR-150 targets the mRNA of [this gene product] [miRTarBase, miRecords; PMID 20067763, 23604034]
hsa-miR-141-3p targets the mRNA of [this gene product] [miRTarBase; PMID 36811100]
hsa-miR-142-3p targets the mRNA of [this gene product] [miRTarBase; PMID 23602969]
hsa-miR-200a-3p targets the mRNA of [this gene product] [miRTarBase; PMID 36811100]
hsa-miR-20;hsa-miR-20a targets the mRNA of [this gene product] [miRTarBase; PMID 23924943]
Small molecules without a cited paper, each acts on [this gene product]: 444795 [CancerDrugsDB]
Binding partners, no direction known: ACP5 [HPRD, SPIKE; PMID 16169070]; EGR3 [Cui2007, Wang]; HCFC1 [HPRD, SPIKE; PMID 14532282, 17145710]; MED31 [HPRD, SPIKE; PMID 16169070]; NFATC1 [KEGG]

Intercellular roles and location: intracellular

Target: EGR2
Identifier: P11161
Protein name: E3 SUMO-protein ligase EGR2